Pathway figure: Integration of metabolomics and transcriptomics reveals convergent pathways driving radiation-induced salivary gland dysfunction
Paper: Integration of metabolomics and transcriptomics reveals convergent pathways driving radiation-induced salivary gland dysfunction. Lauren Meeks, et al. Physiol Genomics. 2021 Mar 1;53(3):85-98. PMC7988743, F5

Caption: Metanetwork showing interactions between pathways. Nodes represent manually selected set of 12 significantly enriched metabolic pathways. Edge weights between pathways correspond to the total strength of protein-chemical interactions from the STITCH database between members of those pathways. Edge width and transparency are both proportional to edge weight. A: baseline network: all measured genes and metabolites in each pathway are included. B: perturbed network: only the leading edge genes and metabolites (i.e., those most altered by irradiation) are included from each pathway.
